Pathway figure: New therapies targeting the deregulated pathways to treat TICs in pancreatic cancer
Paper: Pancreatic cancer tumour initiating cells: the molecular regulation and therapeutic values. Xiaoling Ni, et al. J Cell Mol Med. 2012 May;16(5):988-994. PMC3298733, F1
Automatic matches of the figure's words to Homo sapiens gene names (unchecked): CD24, CD44, NOTCH1

Caption: New therapies targeting the deregulated pathways to treat TICs in pancreatic cancer. Surface markers CD24+, CD44+, CD133+, ESA+ and ALDH+ have been identified to help isolate TICs. Conventional therapy can reduce the tumour size by exerting effect on cancer cells; however, it does not eradicate TICs. The remaining TICs possess self-renewal ability and can re-initiate tumour growth, increasing the risk of tumour recurrence as well as promoting tumour metastasis. With the use of TIC-targeting therapy that eliminates TICs by either interfering with the signalling pathway or regulating the activity of miRNAs, complete tumour eradication is possible. The signalling pathways associated with TICs include the SHH pathway and the Notch-1 pathway that both up-regulate the activity of EMT and TIC itself. The Notch-1 pathway can also influence the expression of miRNA such as miR21, miR200b, miR200c and miR34 that all play a role in TIC regulation.
